Pcsk7: innate immunity interactions
Curated in InnateDB. Organism: Mus musculus.

Complex of 291 interactors (physical association; G3bp1 rna, Mug1 rna, Sepsecs rna, Kif24 rna, Rtn3 rna, Tmem210 rna, Bpifb5 rna, Bcas1 rna, Mamld1 rna, 4933411K16Rik rna, Mfge8 rna, Tead3 rna, Cope rna, P4htm rna, Dnttip1 rna, Rab11fip2 rna, Dnajc10 rna, Src rna, Fbxo28 rna, Fstl4 rna, Mrpl15 rna, Zc3h10 rna, Mob3b rna, Mt4 rna, Bdkrb1 rna, Hmox1 rna, 6030452D12Rik rna, Ubr3 rna, Ikbke rna, Ctnna1 rna, Dcaf7 rna, Kndc1 rna, Camk1g rna, Dcaf5 rna, Hira rna, Ranbp2 rna, Kpnb1 rna, Mink1 rna, BC025446 rna, 1700019G17Rik rna, Ddx17 rna, Taar9 rna, Pgf rna, Mapk8ip2 rna, Rps2 rna, Slc25a4 rna, Chid1 rna, Slc25a1 rna, Pycrl rna, Tmprss3 rna, Gm6460 rna, Draxin rna, Tnxb rna, Fus rna, Rangap1 rna, Stk17b rna, Gtpbp6 rna, Fgfr4 rna, Miox rna, 2310061C15Rik rna, Tnrc6c rna, Nlrc5 rna, Epn1 rna, Dlst rna, Neu1 rna, Asb13 rna, Rere rna, Luc7l2 rna, Srsf1 rna, Ccnc rna, Ebf4 rna, Chd4 rna, Mknk2 rna, Hadh rna, Scarf2 rna, 2310036O22Rik rna, Acsf2 rna, Cxcr4 rna, Ddi2 rna, Mtch2 rna, Zfp692 rna, Ifngr2 rna, March6 rna, Rundc3a rna, Snhg3 rna, Kpna2 rna, Sox15 rna, BC005537 rna, Hdac10 rna, Pcsk7 rna, Npm3 rna, Pfkl rna, Gabarap rna, Serpina10 rna, Ddx51 rna, Sdk2 rna, Csnk1g2 rna, Pi4ka rna, Rnf115 rna, Sumo3 rna, Gnpat rna, Masp2 rna, Tbrg4 rna, Vamp2 rna, Sdf2l1 rna, Alg9 rna, Cth rna, Parvg rna, Tssk5 rna, Sh3rf1 rna, Zranb2 rna, Sec24c rna, Recql5 rna, Psmd6 rna, Parl rna, Rsl24d1 rna, Rnf5 rna, Mdn1 rna, Rab4b rna, Rexo1 rna, Thumpd3 rna, Atp13a2 rna, Pou2af1 rna, Timm23 rna, Chd3 rna, Tmbim6 rna, Ifrd2 rna, Srsf5 rna, Gnas rna, Smg5 rna, Hnrnpab rna, Mal rna, Pex19 rna, Srpr rna, Rnf4 rna, Olfr1163 rna, Traf2 rna, Bap1 rna, Aspa rna, Shisa5 rna, Acaca rna, Ddx50 rna, Olfr684 rna, Rbx1 rna, Coq6 rna, Dtnb rna, Eif4g1 rna, Morc2a rna, Opn5 rna, Anapc2 rna, Lrrc33 rna, Rabggtb rna, Pdia6 rna, Tcf3 rna, Glt8d1 rna, Wdr61 rna, Inhbb rna, Adnp2 rna, Ilf3 rna, Ubp1 rna, Ranbp3 rna, R3hdm1 rna, Mcm7 rna, Xrn2 rna, Hiat1 rna, Mcm4 rna, Pa2g4 rna, P2rx4 rna, Dand5 rna, Slc29a1 rna, Elovl1 rna, Ccna2 rna, Rbm38 rna, Dtymk rna, Appbp2 rna, ORF61 rna, Mef2d rna, Mkrn1 rna, Tkt rna, Ddx49 rna, Dgkz rna, Amy1 rna, Nat10 rna, Ankzf1 rna, Cabin1 rna, Ptp4a2 rna, Lactb2 rna, Pml rna, Imp3 rna, Polr2d rna, Bst2 rna, Emd rna, 2010204K13Rik rna, D4Wsu53e rna, Lrrc71 rna, Rcl1 rna, Arhgap23 rna, Ahcy rna, Bhlhe40 rna, Cyb5r1 rna, Bag3 rna, Ivns1abp rna, Lphn1 rna, Ak2 rna, Spcs3 rna, Tug1 rna, Nedd8 rna, B4galt1 rna, Pitpnm2 rna, 2410001C21Rik rna, Actc1 rna, Rasal1 rna, Rnf123 rna, TDPOZ1 rna, 1300001I01Rik rna, Xrcc6bp1 rna, Rer1 rna, Cyb5b rna, Pcnp rna, Stmn1 rna, Nup62 rna, Gna11 rna, Ncapd2 rna, Dpp7 rna, Vipas39 rna, Arfgap1 rna, Cd72 rna, Mll2 rna, Klhdc2 rna, Mll3 rna, Rmnd1 rna, 2810008D09Rik rna, Wdr77 rna, Slc35c2 rna, Tlk2 rna, Pdcd6 rna, Irf3 rna, Rgl2 rna, Rrnad1 rna, Clk1 rna, BC005624 rna, Zcchc17 rna, Fermt3 rna, Dync1li1 rna, Ing4 rna, Ace rna, Mettl22 rna, Tef rna, Dnaja3 rna, Pafah1b3 rna, Pdcd11 rna, Atp2a1 rna, Sall1 rna, Ctsa rna, Atg4d rna, Rbm6 rna, Slc25a12 rna, Psmb7 rna, Dctn2 rna, Ino80 rna, Chtop rna, Fbxl3 rna, Bmi1 rna, Csnk1d rna, Arl1 rna, Clcn4-2 rna, Tuba3a rna, Oxct1 rna, Trim25 rna, Tbc1d23 rna, Pnp rna, Mbtd1 rna, Trim11 rna, Akt3 rna, Kif1c rna, Prpsap1 rna, Smap2 rna, Larp1 rna, Olfr456 rna, Supt4h1 rna, Spata2 rna, Uhrf1bp1l rna, Sae1 rna). rna immunoprecipitation, B cell, spleen, PMID 23553835